SynGO synapse annotation of Rpl24
GO-CAM causal activity model. Organism: Mus musculus.
Rationale: 18/5/2018 Pim rule: NAS_CPLX_1 rationale: Ribosomes are present in the axonal compartment (Fig.1, RL22 used as marker protein using the RiboTag mouse line; electron and fluorescence microscopy) and protein translation is shown to occur in this compartment (PMID:27321671). RL24 is a generally accepted constituent of the ribosome. No functions of RL24 are known independent from the ribosomal complex. Inference to term "translation (GO:0006412)" occurs_in "presynapse (GO:0098793)" is trivial. C_ref CC: SynGO ID #1681 ("presynaptic ribosome") P_inf CC: SynGO ID #624 P_inf CC additional: - Bayes et al.(2012), PMID:23071613, TableS1, prep:psd - Distler et al.(2014), PMID:25211037, Table S1, prep:synapse Complex membership: RL24 protein is a fixed member of the 60S ribosomal subunit complex. - Shown in crystal structure (PMID:28138070, see Fig.1, name: el24) - GO annotations to "structural constituent of ribosome (GO:0003735)" (ISO and IEA). Experimental description: Briefly adult mouse brains (2-16 months, 20 animals, 10 g wet weight) were homogenized ... p. 915

Annotated activities:
1. activity of Rpl24 [PMID 16452087]
   part of: translation at presynapse [PMID 16452087]

Gene products: Rpl24